Curated chemical-gene interactions, Comparative Toxicogenomics Database
Organism: Rattus norvegicus

Interactions in context:
- FFAR1 protein results in increased susceptibility to the compound (PMID 21854074)
- the compound promotes the reaction [Glucose results in increased secretion of INS1 protein] (PMID 21854074)

Compound: 3-(4-((2,6-dichloropyridin-4-yl)ethynyl)phenyl)propanoic acid (MeSH C568510)
